# Allantoate amidohydrolase (allC, UniProt P77425)

Organism: Escherichia coli K-12
EC: 3.5.3.-
Copies in the complex: 2

## Reactions catalysed
Allantoic acid + Water + 2 Hydrogen Ion => Carbon dioxide + Ammonium + S-ureidoglycine

## Function
Involved in hydrolase activity, acting on carbon-nitrogen (but not peptide) bonds, in linear amidines. Involved in the anaerobic utilization of allantoin. Converts allantoate to (S)-ureidoglycolate and ammonia.